Histone H2B Arg95 residue links the pheromone response pathway to rapamycin-induced G1 arrest in yeast
The histone H2B Arg95 residue links the pheromone response pathway to rapamycin-induced G1 arrest in yeast. Abdallah Alhaj Sulaiman, et al. Sci Rep. 2022;12:10023. PMC9200821, F8

A model illustrating the importance of H2B R95 residue in maintaining the expression of the pheromone genes required to arrest cells in the G1 phase in response to rapamycin. The native H2B R95 residue is required to recruit RNA polymerase II and the associated transcriptional activator under normal conditions to maintain the expression of the pheromone response genes. Recruitment of RNA polymerase II and the associated transcriptional activator is defective by the H2B R95A mutation preventing the expression of the pheromone response genes. This allows the dysregulation of the G1 cyclins allowing expression of Cln1, Cln2, and perhaps Cln3, as well as other factors to promote cell proliferation in the presence of rapamycin. The illustration was created with features from BioRender (BioRender.com).

Text mining of the figure suggests these Homo sapiens genes: CLN3
